ZNF426-DT (Homo sapiens): relations recorded in Comparative Toxicogenomics Database

ZNF426-DT is affected by S-(1,2-dichlorovinyl)-L-cysteine [PMID 35811015]; aflatoxin B1 [PMID 30157460]; aristolochic acid A [PMID 33212167].